Candidate Homo sapiens genes, from OCR of the figure and alias matching: IFNAR2, TYK2, IFNAR1, JAK1, RS1, STAT1, IFNGR1, IFNGR2, CRKL, IRF9, IRF7, STAT3, STAT2

Caption: Janus kinase-signal transducer and activator of transcription (JAK-STAT) signaling pathways (simplified). Cytokine signaling occurs through various JAK-STATs. (a) Canonical type II IFN signaling occurs through receptors, IFNGR1 and IFNGR2, which constitutively associate with JAK1 and JAK2, respectively, leading to the phosphorylation of STAT1. Phosphorylated STAT1 homodimers translocate to the nucleus and bind to GAS elements, initiating the transcription of IFN-γ induced genes associated with immune activation. IFN-γ signaling can also lead to the phosphorylation of STAT3, which forms homo- or heterodimers that bind to GAS elements to induce inflammatory genes. (b) The type I IFN pathway can be stimulated by multiple family members, the most well-known being IFN-α and IFN-β. The receptors IFNAR1 and IFNAR2 are associated with TYK2 and JAK1, respectively. Canonical type I IFN signaling occurs through the phosphorylation of STAT1 and STAT2, which, together with IRF9, form the ISGF3 complex. ISGF3 translocates to the nucleus to initiate the transcription of IRGs through the ISRE regulatory sequence. Non-canonical type I IFN signaling can occur through the CRKL or NFκB pathway. Subsequent to JAK activation, CRKL can become phosphorylated by TYK2, which leads to CRKL complexation with STAT5, which then binds GAS elements in the nucleus. (c) IFNAR1/2 signaling through TYK2 and JAK1 can trigger the activation of the NFκB pathway through phosphoinositide 3-kinase (PI3K), protein kinase B (AKT), and TNF receptor-associated factors (TRAFs) that act through IKKa and IKKb to drive NFκB induction of genes associated with survival and cell proliferation. The production of type I IFNs can also occur through activation of PRRs that converge on IRF7 to promote further production of type I IFNs and viral response genes. (d) Cytokines, both pro- and anti-inflammatory, signal through their associated receptor/JAK complexes, resulting in the downstream phosphorylation of STATs (homo- or heterodimers). Translocation of these STAT complexes to the nucleus drives the transcription of genes involved in processes ranging from inflammation to angiogenesis and survival. Abbreviations: JAK, Janus kinase; STAT, signal transducer and activator of transcription; IFN, interferon; IFNGR, interferon gamma receptor; GAS, gamma activated sequence; IFNAR, interferon alpha receptor; ISGF3, interferon-stimulated gene factor 3; ISRE, interferon-stimulated response element; TYK2, tyrosine kinase 2; NFκB, nuclear factor kappaB; PI3K, phosphoinositide 3-kinase; AKT, protein kinase B; TRAF, TNF receptor-associated factor; PRR, pattern recognition receptor.
Paper: JAK-STAT Signaling: A Double-Edged Sword of Immune Regulation and Cancer Progression. Katie L. Owen, et al. Cancers (Basel). 2019 Dec;11(12):2002. PMC6966445, Figure 1
Pathway figure: Janus kinase-signal transducer and activator of transcription (JAK-STAT) signaling pathways (simplified)
